transcriptional activator of eps genes
KEGG ortholog K19667
Symbol: xpsR

[Pathways]
- Two-component system (map02020)
